Target: DDX47
Organism: Homo sapiens
Identifier: Q9H0S4
Protein name: Probable ATP-dependent RNA helicase DDX47

Regulation collected from pathway and interaction resources:
AR (Androgen receptor) regulates transcription of DDX47 [HTRIdb; PMID 20610535]
FOXP3 (Forkhead box protein P3) regulates transcription of DDX47 [HTRIdb; PMID 20554955]

Intercellular roles and location: intracellular